# KIF4A mutation
KEGG variant 24137v1, Homo sapiens
Type: Loss of function
Gene: KIF4A  kinesin family member 4A

Variations
* mutations; OmimVar: 300521

Networks
* Chromosome cohesion and segregation (nt06512)

Diseases
* X-linked intellectual developmental disorder (H00480)

References
* Willemsen MH et al. Involvement of the kinesin family members KIF4A and KIF5C in intellectual disability and synaptic function. J Med Genet 51:487-94 (2014) PMID:24812067
